MNXR178870: TRANS-RXNAVI-26524.ce.brachyexp.CPD-3781_CPD-3781

Reaction: PMF [side 1] + beta-cyclodextrin [side 1] = PMF [side 2] + beta-cyclodextrin [side 2]
Mass and charge balanced. Transport between compartments.

The same reaction in each source database:
- ModelSEED rxn29583 (TRANS-RXNAVI-26524.ce.brachyexp.CPD-3781_CPD-3781): H+ [outside] + Betadex [outside] = H+ [inside] + Betadex [inside]
